Graphical abstract
The emerging role of Toll-like receptor 4 in myocardial inflammation. Y Yang, et al. Cell Death Dis. 2016 May;7(5):e2234. PMC4917669, F4

Graphical abstract. TLR4 recognizes and responds to DAMPs, including exogenous PAMPs and endogenous alarmins. The most common PAMPs in myocardial inflammation are thought to be virus, whereas alarmins released in response to myocardial inflammation can be necrotic cells and damaged matrix. TLR4 activates many transcription factors through the MyD88-dependent signaling pathway, subsequently inducing the production of pro-inflammatory cytokines, cell surface molecules, and chemokines and eventually exacerbating myocardial inflammation. TLR4 can also activate IRFs through the MyD88-independent signaling pathway, which further induce IFN production and ultimately exert an antiviral effect on myocardial inflammation. Moreover, a shift from predominant TLR4-NF-κB signaling pathway to the PI3K/Akt signaling pathway may serve a protective role in myocardial inflammation. Furthermore, there might be a novel HIF-1-dependent non-canonical TLR4 signaling pathway during myocardial inflammation. IRF, IFN-regulatory factors; PI3K, phosphatidylinositol 3-kinase

Possible Homo sapiens genes, matched automatically to the figure's text: TLR4, MYD88, IRF5, IRF3, IRF7
